1-Acyl-sn-glycero-3-phosphoglycerol dodecanoyl (cpd15318) in ModelSEED biochemistry

formula C18H36O9P, charge -1, mass 427.0

BiGG 1agpg120

Formed in:
- H2O + Phosphatidylglycerol didodecanoyl <=> H+ + ddca + 1-Acyl-sn-glycero-3-phosphoglycerol dodecanoyl (rxn09158, EC 3.1.1.4)
Consumed in:
- H2O + 1-Acyl-sn-glycero-3-phosphoglycerol dodecanoyl <=> H+ + ddca + Glycerophosphoglycerol (rxn08810, EC 3.1.1.5)